The TLR pathway and let-7e target mRNAs
Toll-Like Receptor and miRNA-let-7e Expression Alter the Inflammatory Response in Leishmania amazonensis-Infected Macrophages. Sandra Marcia Muxel, et al. Front Immunol. 2018;9:2792. PMC6283264, Figure 7

Schematic of the TLR pathway and let-7e target mRNAs. TLR activation is regulated by let-7e-mediated post-transcriptional mechanisms acting directly (predicted targets in red) or indirectly (molecules in orange) on mRNA/protein expression by modulating the expression of molecules involved in recognition, adaptors and effector molecules, as well as transcription factors (green) that regulate the expression of cytokines, chemokines and other immunomodulators.

Text mining of the figure suggests these Homo sapiens genes: TLR1, TLR2, TLR6, TLR4, CD14, TIRAP, MYD88, TOLLIP, CASP8, TLR9, TRAF6, IRAK4, TRAF3, TAB2, TAB1, TBK1, PPARA, IRF5, IRF7, IRF3, IL1B, NOS2, MT-CO2, CD80, CD86, CD40, FADD, IRAK1
